Biosynthesis of nucleotide sugars in Rothia mucilaginosa ATCC 25296
Subsystem of iRM23NL: Genome-scale metabolic model of Rothia mucilaginosa DSM20746 (BioModels MODEL2310240001), a genome-scale metabolic model of Rothia mucilaginosa ATCC 25296. It holds 9 reactions and 6 genes.

reaction | equation | compartment | EC | gene rule | PMID
GALKr: Galactokinase | ATP + D-Galactose <-> ADP + Alpha-D-Galactose 1-phosphate + H+ | cytosol | 2.7.1.6 | - | -
UGLT: UDPglucose--hexose-1-phosphate uridylyltransferase | Alpha-D-Galactose 1-phosphate + UDPglucose <-> D-Glucose 1-phosphate + UDPgalactose | cytosol | 2.7.7.12 | - | -
GALUi: UTP-glucose-1-phosphate uridylyltransferase (irreversible) | D-Glucose 1-phosphate + H+ + UTP -> Diphosphate + UDPglucose | cytosol | 2.7.7.64, 2.7.7.9 | galU [ROTMU0001_RS04950] | -
UDPG4E: UDPglucose 4-epimerase | UDPglucose <-> UDPgalactose | cytosol | 5.1.3.2 | ROTMU0001_RS01710 or galE [ROTMU0001_RS05200] | -
HEX4: Hexokinase (D-mannose:ATP) | ATP + D-Mannose -> ADP + H+ + D-Mannose 6-phosphate | cytosol | 2.7.1.1, 2.7.1.7 | - | -
MAN6PI: Mannose-6-phosphate isomerase | D-Mannose 6-phosphate <-> D-Fructose 6-phosphate | cytosol | 5.3.1.8 | ROTMU0001_RS06915 | -
PGAMT: Phosphoglucosamine mutase | D-Glucosamine 1-phosphate <-> D-Glucosamine 6-phosphate | cytosol | 5.4.2.10 | glmM [ROTMU0001_RS04770] | -
UAG2E: UDP-N-acetylglucosamine 2-epimerase | UDP-N-acetyl-D-glucosamine <-> UDP-N-acetyl-D-mannosamine | cytosol | 5.1.3.14 | - | -
UAGCVT: UDP-N-acetylglucosamine 1-carboxyvinyltransferase | Phosphoenolpyruvate + UDP-N-acetyl-D-glucosamine -> Phosphate + UDP-N-acetyl-3-O-(1-carboxyvinyl)-D-glucosamine | cytosol | 2.5.1.7 | murA [ROTMU0001_RS00245] | -

Genes: galU, ROTMU0001_RS06915, glmM, murA, ROTMU0001_RS01710, galE